MG 262
Mus musculus, Comparative Toxicogenomics Database, MeSH C423917

Interactions in context:
- MG 262 inhibits the reaction [XRCC6 protein inhibits the reaction [Diethylnitrosamine results in decreased expression of TRP53 protein]] (PMID 18506893)
